Type: small molecule
Organism: Homo sapiens

Targets:
1. [this small molecule] up-regulates the quantity of 4-trimethylammoniobutanal (small molecule) as its precursor. PMID 11802770
2. [this small molecule] up-regulates the quantity of glycine zwitterion (small molecule) as its precursor. PMID 11802770

Regulator: 3-hydroxy-N(6),N(6),N(6)-trimethyl-L-lysine
Identifier: CHEBI:15786